# CREBRF (CREB3 regulatory factor)

Organism: Homo sapiens
Source: OmniPath curated transcription factor targets

Targets, with the resources that list them (1):
- HERPUD1 (homocysteine inducible ER protein with ubiquitin like domain 1): CollecTRI, GOA, SIGNOR; PMID 16940180
